Organism: Homo sapiens

Complexes listed under this subunit:
1. SF3B1, [this subunit], PHF5A, DDX42, SF3B5 [PDB; PDB:7evn]
2. HT_DM_Cluster87: SF3B1, [this subunit], CCDC97, SF3B5, SF3B6 [Compleat; PMID 22036573]
3. HTATSF1, SF3B1, SF3A3, SF3B2, [this subunit], DDX46, PHF5A, SF3B5 [PDB; PDB:7q3l, PDB:6y50]
4. SF3b complex: SF3B1, SF3B2, [this subunit], SF3B4, PHF5A, DDX42, SF3B5, SF3B6 [CORUM, Compleat, hu.MAP2; PMID 12234937]
5. SF3B1, [this subunit], PHF5A, SF3B5 [PDB; PDB:6en4, PDB:5ife, PDB:5zya, PDB:7opi, PDB:7b92, PDB:7b0i, PDB:7b91, PDB:7b9c]
6. SF3b: SF3B1, SF3B2, [this subunit], SF3B4, PHF5A, SF3B5, SF3B6 [ComplexPortal, SIGNOR; PMID 32140746, 14755292, 27720643; PDB:3LQV, PDB:5IFE, PDB:2F9D]

Subunit: SF3B3